Pathway figure: Resveratrol protects against doxorubicin-induced cardiotoxicity in aged hearts through the SIRT1-USP7 axis
Paper: Resveratrol protects against doxorubicin-induced cardiotoxicity in aged hearts through the SIRT1-USP7 axis. Thomas K Sin, et al. J Physiol. 2015 Apr 15;593(Pt 8):1887-1899. PMC4405749, F6
Automatic matches of the figure's words to Homo sapiens gene names (unchecked): SIRT1, FOXO1, USP7, BAX

Caption: Resveratrol diminished the doxorubicin-induced cardiotoxicity in aged hearts through the restoration of SIRT1 deacetylase activity. This led to the inhibition of USP7, a p53-deubiquitinating enzyme, followed by a reduced expression of p53 and Bax, which subsequently de-activated the apoptotic pathway. Enhancement of SIRT1 activity by resveratrol also mitigated the augmentation of proteasomal activity induced by doxorubicin treatment. In young mice, resveratrol repressed the elevation of catabolic signalling measured as acetylated Foxo1 and MuRF-1 induced by doxorubicin. However, it is not known why the acetylation of Foxo1 and transactivation of MuRF-1 were unaffected by pharmacological interventions in aged hearts.
